Haecon_GEMv05: Beta oxidation of even-chain fatty acids (mitochondrial)
Organism: Haemonchus contortus
57 reactions and 11 genes.

1. MAR03107, EC 1.3.8.7, 1.3.8.8, 1.3.8.9, 1.3.99.-
   docosanoyl-CoA + FAD -> (2E)-docosenoyl-CoA + FADH2  (mitochondria)
   Genes: V3C99_001197 or V3C99_013637

2. MAR03108, EC 4.2.1.17
   (2E)-docosenoyl-CoA + H2O -> 3-hydroxydocosanoyl-CoA  (mitochondria)
   Genes: V3C99_005832

3. MAR03109, EC 1.1.1.35, 1.1.1.211
   3-hydroxydocosanoyl-CoA + NAD+ -> 3-oxodocosanoyl-CoA + H+ + NADH  (mitochondria)
   Genes: V3C99_005832 and V3C99_009075 and V3C99_018939

4. MAR03110, EC 2.3.1.16, 1.1.1.211
   3-oxodocosanoyl-CoA + CoA -> acetyl-CoA + eicosanoyl-CoA  (mitochondria)
   Genes: V3C99_000507 and V3C99_002456 and V3C99_005832

5. MAR03111, EC 1.3.8.7, 1.3.8.8, 1.3.8.9, 1.3.99.-
   eicosanoyl-CoA + FAD -> (2E)-eicosenoyl-CoA + FADH2  (mitochondria)
   Genes: V3C99_001197 or V3C99_013637

6. MAR03112, EC 4.2.1.17
   (2E)-eicosenoyl-CoA + H2O -> 3-hydroxyeicosanoyl-CoA  (mitochondria)
   Genes: V3C99_005832

7. MAR03113, EC 1.1.1.35, 1.1.1.211
   3-hydroxyeicosanoyl-CoA + NAD+ -> 3-oxoeicosanoyl-CoA + H+ + NADH  (mitochondria)
   Genes: V3C99_005832 and V3C99_009075 and V3C99_018939

8. MAR03114, EC 2.3.1.16, 1.1.1.211
   3-oxoeicosanoyl-CoA + CoA -> acetyl-CoA + stearoyl-CoA  (mitochondria)
   Genes: V3C99_000507 and V3C99_002456 and V3C99_005832

9. MAR03115, EC 1.3.8.7, 1.3.8.8, 1.3.8.9, 1.3.99.-
   FAD + stearoyl-CoA -> (2E)-octadecenoyl-CoA + FADH2  (mitochondria)
   Genes: V3C99_001197 or V3C99_013637

10. MAR03116, EC 4.2.1.17
   (2E)-octadecenoyl-CoA + H2O -> 3-hydroxyoctadecanoyl-CoA  (mitochondria)
   Genes: V3C99_005832

11. MAR03117, EC 1.1.1.35, 1.1.1.211
   3-hydroxyoctadecanoyl-CoA + NAD+ -> 3-oxooctadecanoyl-CoA + H+ + NADH  (mitochondria)
   Genes: V3C99_005832 and V3C99_009075 and V3C99_018939

12. MAR03118, EC 2.3.1.16, 1.1.1.211
   3-oxooctadecanoyl-CoA + CoA -> acetyl-CoA + palmitoyl-CoA  (mitochondria)
   Genes: V3C99_000507 and V3C99_002456 and V3C99_005832

13. palmitoyl-CoA:electron-transfer flavoprotein 2,3-oxidoreductase, EC 1.3.8.7, 1.3.8.8, 1.3.8.9, 1.3.99.-, 1.3.99.3
   FAD + palmitoyl-CoA -> (2E)-hexadecenoyl-CoA + FADH2  (mitochondria)
   Genes: V3C99_001197 or V3C99_013637
   Evidence: PMID 13295225, 1540149, 17603022, 1774065, 3597357, 6240978, 7876265

14. (S)-3-Hydroxyhexadecanoyl-CoA hydro-lyase, EC 4.2.1.17
   (2E)-hexadecenoyl-CoA + H2O -> (S)-3-hydroxyhexadecanoyl-CoA  (mitochondria)
   Genes: V3C99_005832
   Evidence: PMID 8012501, 8188243, 1550553

15. (S)-3-Hydroxyhexadecanoyl-CoA:NAD+ oxidoreductase, EC 1.1.1.35, 1.1.1.211
   (S)-3-hydroxyhexadecanoyl-CoA + NAD+ -> 3-oxopalmitoyl-CoA + H+ + NADH  (mitochondria)
   Genes: V3C99_005832 and V3C99_009075 and V3C99_018939
   Evidence: PMID 10231530, 10329704, 1550553, 1651711, 7150615, 8188243, 8687463, 9553139

16. myristoyl-CoA:acetylCoA C-myristoyltransferase, EC 2.3.1.16, 1.1.1.211
   3-oxopalmitoyl-CoA + CoA -> acetyl-CoA + myristoyl-CoA  (mitochondria)
   Genes: V3C99_000507 and V3C99_002456 and V3C99_005832
   Evidence: PMID 10706581, 1121274, 1679347, 3194209, 6378901, 8241273

17. tetradecanoyl-CoA:electron-transfer flavoprotein 2,3-oxidoreductase, EC 1.3.8.7, 1.3.8.8, 1.3.8.9, 1.3.99.-, 1.3.3.6
   FAD + myristoyl-CoA -> (2E)-tetradecenoyl-CoA + FADH2  (mitochondria)
   Genes: V3C99_001197 or V3C99_004769 or V3C99_013637
   Evidence: PMID 13295225, 1540149, 17603022, 1774065, 3597357, 6240978, 7876265

18. (S)-3-Hydroxytetradecanoyl-CoA hydro-lyase, EC 4.2.1.17
   (2E)-tetradecenoyl-CoA + H2O -> (S)-3-hydroxytetradecanoyl-CoA  (mitochondria)
   Genes: V3C99_005832
   Evidence: PMID 8012501, 8188243, 1550553

19. (S)-3-Hydroxytetradecanoyl-CoA:NAD+ oxidoreductase, EC 1.1.1.35, 1.1.1.211
   (S)-3-hydroxytetradecanoyl-CoA + NAD+ -> 3-oxotetradecanoyl-CoA + H+ + NADH  (mitochondria)
   Genes: V3C99_005832 and V3C99_009075 and V3C99_018939
   Evidence: PMID 10231530, 10329704, 1550553, 1651711, 7150615, 8188243, 8687463, 9553139

20. Lauroyl-CoA:acetyl-CoA C-acyltransferase, EC 2.3.1.16, 1.1.1.211
   3-oxotetradecanoyl-CoA + CoA -> acetyl-CoA + lauroyl-CoA  (mitochondria)
   Genes: V3C99_000507 and V3C99_002456 and V3C99_005832
   Evidence: PMID 1121274, 1679347, 3194209, 6378901, 8241273, 1550553

21. lauroyl-CoA:electron-transfer flavoprotein 2,3-oxidoreductase, EC 1.3.8.7, 1.3.8.8, 1.3.8.9, 1.3.99.-, 1.3.3.6
   FAD + lauroyl-CoA -> (2E)-dodecenoyl-CoA + FADH2  (mitochondria)
   Genes: V3C99_001197 or V3C99_013637
   Evidence: PMID 13295225, 1540149, 17603022, 1774065, 3597357, 6240978, 7876265

22. (S)-3-Hydroxydodecanoyl-CoA hydro-lyase, EC 1.3.3.6, 4.2.1.17
   (2E)-dodecenoyl-CoA + H2O -> (S)-3-hydroxydodecanoyl-CoA  (mitochondria)
   Genes: V3C99_004001 or V3C99_005832
   Evidence: PMID 17603022, 1774065, 3597357, 6240978, 7876265, 8012501, 8188243, 13295248

23. (S)-3-hydroxydodecanoyl-CoA:NAD+ oxidoreductase, EC 1.1.1.35, 1.1.1.211
   (S)-3-hydroxydodecanoyl-CoA + NAD+ -> 3-oxododecanoyl-CoA + H+ + NADH  (mitochondria)
   Genes: V3C99_005832 and V3C99_009075 and V3C99_018939
   Evidence: PMID 10231530, 10329704, 1550553, 1651711, 7150615, 8188243, 8687463, 9553139

24. Decanoyl-CoA:acetyl-CoA C-acyltransferase, EC 2.3.1.16, 1.1.1.211
   3-oxododecanoyl-CoA + CoA -> acetyl-CoA + decanoyl-CoA  (mitochondria)
   Genes: V3C99_000507 and V3C99_002456 and V3C99_005832
   Evidence: PMID 1121274, 1679347, 3194209, 6378901, 8241273, 1550553

25. decanoyl-CoA:electron-transfer flavoprotein 2,3-oxidoreductase, EC 1.3.8.7, 1.3.99.-, 1.3.3.6
   decanoyl-CoA + FAD -> (2E)-decenoyl-CoA + FADH2  (mitochondria)
   Genes: V3C99_004769
   Evidence: PMID 13295225, 3597357, 17603022, 1774065, 6240978, 7876265

26. (S)-Hydroxydecanoyl-CoA hydro-lyase, EC 4.2.1.17
   (2E)-decenoyl-CoA + H2O -> (S)-hydroxydecanoyl-CoA  (mitochondria)
   Genes: V3C99_004001 or V3C99_005832
   Evidence: PMID 8012501, 8188243, 13295248

27. (S)-hydroxydecanoyl-CoA:NAD+ oxidoreductase, EC 1.1.1.35, 1.1.1.211
   (S)-hydroxydecanoyl-CoA + NAD+ -> 3-oxodecanoyl-CoA + H+ + NADH  (mitochondria)
   Genes: V3C99_005832 and V3C99_009075 and V3C99_018939
   Evidence: PMID 10231530, 10329704, 1550553, 1651711, 7150615, 8188243, 8687463, 9553139

28. Octanoyl-CoA:acetyl-CoA C-acyltransferase, EC 2.3.1.16, 1.1.1.211
   3-oxodecanoyl-CoA + CoA -> acetyl-CoA + octanoyl-CoA  (mitochondria)
   Genes: V3C99_000507 and V3C99_002456 and V3C99_005832
   Evidence: PMID 1121274, 1679347, 3194209, 6378901, 8241273, 1550553

29. octanoyl-CoA:electron-transfer flavoprotein 2-oxidoreductase, EC 1.3.8.7, 1.3.99.-, 1.3.3.6
   FAD + octanoyl-CoA -> (2E)-octenoyl-CoA + FADH2  (mitochondria)
   Genes: V3C99_004769
   Evidence: PMID 17603022, 1774065, 13295225, 3597357, 6240978, 7876265

30. (S)-Hydroxyoctanoyl-CoA hydro-lyase, EC 4.2.1.17
   (2E)-octenoyl-CoA + H2O -> (S)-hydroxyoctanoyl-CoA  (mitochondria)
   Genes: V3C99_004001 or V3C99_005832
   Evidence: PMID 8012501, 8188243, 13295248

31. (S)-hydroxyoctanoyl-CoA:NAD+ oxidoreductase, EC 1.1.1.35, 1.1.1.211
   (S)-hydroxyoctanoyl-CoA + NAD+ -> 3-oxooctanoyl-CoA + H+ + NADH  (mitochondria)
   Genes: V3C99_005832 and V3C99_009075 and V3C99_018939
   Evidence: PMID 10231530, 10329704, 1550553, 1651711, 7150615, 8188243, 8687463, 9553139

32. Hexanoyl-CoA:acetyl-CoA C-acyltransferase, EC 2.3.1.16, 1.1.1.211
   3-oxooctanoyl-CoA + CoA -> acetyl-CoA + hexanoyl-CoA  (mitochondria)
   Genes: V3C99_000507 and V3C99_002456 and V3C99_005832
   Evidence: PMID 1121274, 1679347, 3194209, 6378901, 8241273, 1550553

33. hexanoyl-CoA:electron-transfer flavoprotein 2,3-oxidoreductase, EC 1.3.8.5, 1.3.3.6
   FAD + hexanoyl-CoA -> (2E)-hexenoyl-CoA + FADH2  (mitochondria)
   Genes: V3C99_004769 or V3C99_014903 or V3C99_014905
   Evidence: PMID 13295225, 3597357, 17603022, 1774065, 6240978, 7876265

34. (S)-Hydroxyhexanoyl-CoA hydro-lyase, EC 4.2.1.17
   (2E)-hexenoyl-CoA + H2O -> (S)-hydroxyhexanoyl-CoA  (mitochondria)
   Genes: V3C99_004001 or V3C99_005832
   Evidence: PMID 8012501, 8188243, 13295248

35. (S)-hydroxyhexanoyl-CoA:NAD+ oxidoreductase, EC 1.1.1.35, 1.1.1.211
   (S)-hydroxyhexanoyl-CoA + NAD+ -> 3-oxohexanoyl-CoA + H+ + NADH  (mitochondria)
   Genes: V3C99_005832 and V3C99_009075 and V3C99_018939
   Evidence: PMID 10231530, 10329704, 1550553, 1651711, 7150615, 8188243, 8687463, 9553139

36. butanoyl-CoA:acetyl-CoA C-butanoyltransferase, EC 2.3.1.16, 1.1.1.211
   3-oxohexanoyl-CoA + CoA -> acetyl-CoA + butyryl-CoA  (mitochondria)
   Genes: V3C99_000507 and V3C99_002456 and V3C99_005832
   Evidence: PMID 10806397, 1121274, 1679347, 1735445, 1979337, 2048733, 3194209, 6378901, 8241273, 1550553

37. MAR03398, EC 4.2.1.17, 1.1.1.35, 1.1.1.211, 1.3.8.7, 1.3.8.8, 1.3.8.9, 2.3.1.16
   (9E)-tetradecenoyl-CoA + 6 CoA + 5 FAD + 6 H2O + 6 NAD+ -> 7 acetyl-CoA + 5 FADH2 + 6 H+ + 6 NADH  (mitochondria)
   Genes: V3C99_000507 or V3C99_001197 or V3C99_002456 or V3C99_004001 or V3C99_005832 or V3C99_009075 or V3C99_013637 or V3C99_018939

38. MAR03406, EC 4.2.1.17, 1.1.1.35, 1.1.1.211, 1.3.8.7, 1.3.8.8, 1.3.8.9, 2.3.1.16
   (13Z)-octadecenoyl-CoA + 8 CoA + 7 FAD + 8 H2O + 8 NAD+ -> 9 acetyl-CoA + 7 FADH2 + 8 H+ + 8 NADH  (mitochondria)
   Genes: V3C99_000507 or V3C99_001197 or V3C99_002456 or V3C99_004001 or V3C99_005832 or V3C99_009075 or V3C99_013637 or V3C99_018939

39. MAR03407, EC 4.2.1.17, 1.1.1.35, 1.1.1.211, 1.3.8.7, 1.3.8.8, 1.3.8.9, 2.3.1.16
   (9E)-octadecenoyl-CoA + 8 CoA + 7 FAD + 8 H2O + 8 NAD+ -> 9 acetyl-CoA + 7 FADH2 + 8 H+ + 8 NADH  (mitochondria)
   Genes: V3C99_000507 or V3C99_001197 or V3C99_002456 or V3C99_004001 or V3C99_005832 or V3C99_009075 or V3C99_013637 or V3C99_018939

40. MAR03408, EC 4.2.1.17, 1.1.1.35, 1.1.1.211, 1.3.8.7, 1.3.8.8, 1.3.8.9, 2.3.1.16
   (7Z)-octadecenoyl-CoA + 8 CoA + 7 FAD + 8 H2O + 8 NAD+ -> 9 acetyl-CoA + 7 FADH2 + 8 H+ + 8 NADH  (mitochondria)
   Genes: V3C99_000507 or V3C99_001197 or V3C99_002456 or V3C99_004001 or V3C99_005832 or V3C99_009075 or V3C99_013637 or V3C99_018939

41. MAR03409, EC 4.2.1.17, 1.1.1.35, 1.1.1.211, 1.3.8.7, 1.3.8.8, 1.3.8.9, 2.3.1.16
   (6Z,9Z)-octadecadienoyl-CoA + 8 CoA + 6 FAD + 8 H2O + 8 NAD+ -> 9 acetyl-CoA + 6 FADH2 + 8 H+ + 8 NADH  (mitochondria)
   Genes: V3C99_000507 or V3C99_001197 or V3C99_002456 or V3C99_004001 or V3C99_005832 or V3C99_009075 or V3C99_013637 or V3C99_018939

42. MAR03411, EC 4.2.1.17, 1.1.1.35, 1.1.1.211, 1.3.8.7, 1.3.8.8, 1.3.8.9, 2.3.1.16
   9-eicosenoyl-CoA + 9 CoA + 8 FAD + 9 H2O + 9 NAD+ -> 10 acetyl-CoA + 8 FADH2 + 9 H+ + 9 NADH  (mitochondria)
   Genes: V3C99_000507 or V3C99_001197 or V3C99_002456 or V3C99_004001 or V3C99_005832 or V3C99_009075 or V3C99_013637 or V3C99_018939

43. MAR03413, EC 4.2.1.17, 1.1.1.35, 1.1.1.211, 1.3.8.7, 1.3.8.8, 1.3.8.9, 2.3.1.16
   (8Z,11Z)-eicosadienoyl-CoA + 9 CoA + 7 FAD + 9 H2O + 9 NAD+ -> 10 acetyl-CoA + 7 FADH2 + 9 H+ + 9 NADH  (mitochondria)
   Genes: V3C99_000507 or V3C99_001197 or V3C99_002456 or V3C99_004001 or V3C99_005832 or V3C99_009075 or V3C99_013637 or V3C99_018939

44. MAR03414, EC 4.2.1.17, 1.1.1.35, 1.1.1.211, 1.3.8.7, 1.3.8.8, 1.3.8.9, 2.3.1.16
   (5Z,8Z,11Z)-eicosatrienoyl-CoA + 9 CoA + 6 FAD + 9 H2O + 9 NAD+ -> 10 acetyl-CoA + 6 FADH2 + 9 H+ + 9 NADH  (mitochondria)
   Genes: V3C99_000507 or V3C99_001197 or V3C99_002456 or V3C99_004001 or V3C99_005832 or V3C99_009075 or V3C99_013637 or V3C99_018939

45. MAR03416, EC 4.2.1.17, 1.1.1.35, 1.1.1.211, 1.3.8.7, 1.3.8.8, 1.3.8.9, 2.3.1.16
   (11Z)-docosenoyl-CoA + 10 CoA + 9 FAD + 10 H2O + 10 NAD+ -> 11 acetyl-CoA + 9 FADH2 + 10 H+ + 10 NADH  (mitochondria)
   Genes: V3C99_000507 or V3C99_001197 or V3C99_002456 or V3C99_004001 or V3C99_005832 or V3C99_009075 or V3C99_013637 or V3C99_018939

46. MAR03421, EC 4.2.1.17, 1.1.1.35, 1.1.1.211, 1.3.8.7, 1.3.8.8, 1.3.8.9, 2.3.1.16
   (7Z,10Z,13Z,16Z)-docosatetraenoyl-CoA + 10 CoA + 6 FAD + 10 H2O + 10 NAD+ -> 11 acetyl-CoA + 6 FADH2 + 10 H+ + 10 NADH  (mitochondria)
   Genes: V3C99_000507 or V3C99_001197 or V3C99_002456 or V3C99_004001 or V3C99_005832 or V3C99_009075 or V3C99_013637 or V3C99_018939

47. MAR03423, EC 4.2.1.17, 1.1.1.35, 1.1.1.211, 1.3.8.7, 1.3.8.8, 1.3.8.9, 2.3.1.16
   (11Z,14Z)-eicosadienoyl-CoA + 9 CoA + 7 FAD + 9 H2O + 9 NAD+ -> 10 acetyl-CoA + 7 FADH2 + 9 H+ + 9 NADH  (mitochondria)
   Genes: V3C99_000507 or V3C99_001197 or V3C99_002456 or V3C99_004001 or V3C99_005832 or V3C99_009075 or V3C99_013637 or V3C99_018939

48. MAR03424, EC 4.2.1.17, 1.1.1.35, 1.1.1.211, 1.3.8.7, 1.3.8.8, 1.3.8.9, 2.3.1.16
   (13Z,16Z)-docosadienoyl-CoA + 10 CoA + 8 FAD + 10 H2O + 10 NAD+ -> 11 acetyl-CoA + 8 FADH2 + 10 H+ + 10 NADH  (mitochondria)
   Genes: V3C99_000507 or V3C99_001197 or V3C99_002456 or V3C99_004001 or V3C99_005832 or V3C99_009075 or V3C99_013637 or V3C99_018939

49. MAR03425, EC 4.2.1.17, 1.1.1.35, 1.1.1.211, 1.3.8.7, 1.3.8.8, 1.3.8.9, 2.3.1.16
   10,13,16-docosatrienoyl-CoA + 10 CoA + 7 FAD + 10 H2O + 10 NAD+ -> 11 acetyl-CoA + 7 FADH2 + 10 H+ + 10 NADH  (mitochondria)
   Genes: V3C99_000507 or V3C99_001197 or V3C99_002456 or V3C99_004001 or V3C99_005832 or V3C99_009075 or V3C99_013637 or V3C99_018939

50. MAR09719, EC 4.2.1.17, 1.1.1.35, 1.1.1.211, 1.3.8.7, 1.3.8.8, 1.3.8.9, 2.3.1.16
   (6Z,9Z,12Z,15Z)-octadecatetraenoyl-CoA + 8 CoA + 4 FAD + 8 H2O + 8 NAD+ -> 9 acetyl-CoA + 4 FADH2 + 8 H+ + 8 NADH  (mitochondria)
   Genes: V3C99_000507 or V3C99_001197 or V3C99_002456 or V3C99_004001 or V3C99_005832 or V3C99_009075 or V3C99_013637 or V3C99_018939

51. MAR03427, EC 4.2.1.17, 1.1.1.35, 1.1.1.211, 1.3.8.7, 1.3.8.8, 1.3.8.9, 2.3.1.16
   (8Z,11Z,14Z,17Z)-eicosatetraenoyl-CoA + 9 CoA + 5 FAD + 9 H2O + 9 NAD+ -> 10 acetyl-CoA + 5 FADH2 + 9 H+ + 9 NADH  (mitochondria)
   Genes: V3C99_000507 or V3C99_001197 or V3C99_002456 or V3C99_004001 or V3C99_005832 or V3C99_009075 or V3C99_013637 or V3C99_018939

52. MAR03428, EC 4.2.1.17, 1.1.1.35, 1.1.1.211, 1.3.8.7, 1.3.8.8, 1.3.8.9, 2.3.1.16
   (5Z,8Z,11Z,14Z,17Z)-eicosapentaenoyl-CoA + 9 CoA + 4 FAD + 9 H2O + 9 NAD+ -> 10 acetyl-CoA + 4 FADH2 + 9 H+ + 9 NADH  (mitochondria)
   Genes: V3C99_000507 or V3C99_001197 or V3C99_002456 or V3C99_004001 or V3C99_005832 or V3C99_009075 or V3C99_013637 or V3C99_018939

53. MAR03429, EC 4.2.1.17, 1.1.1.35, 1.1.1.211, 1.3.8.7, 1.3.8.8, 1.3.8.9, 2.3.1.16
   (7Z,10Z,13Z,16Z,19Z)-docosapentaenoyl-CoA + 10 CoA + 5 FAD + 10 H2O + 10 NAD+ -> 11 acetyl-CoA + 5 FADH2 + 10 H+ + 10 NADH  (mitochondria)
   Genes: V3C99_000507 or V3C99_001197 or V3C99_002456 or V3C99_004001 or V3C99_005832 or V3C99_009075 or V3C99_013637 or V3C99_018939

54. MAR03430, EC 4.2.1.17, 1.1.1.35, 1.1.1.211, 1.3.8.7, 1.3.8.8, 1.3.8.9, 2.3.1.16
   (4Z,7Z,10Z,13Z,16Z,19Z)-docosahexaenoyl-CoA + 10 CoA + 4 FAD + 10 H2O + 10 NAD+ -> 11 acetyl-CoA + 4 FADH2 + 10 H+ + 10 NADH  (mitochondria)
   Genes: V3C99_000507 or V3C99_001197 or V3C99_002456 or V3C99_004001 or V3C99_005832 or V3C99_009075 or V3C99_013637 or V3C99_018939

55. MAR03431, EC 4.2.1.17, 1.1.1.35, 1.1.1.211, 1.3.8.7, 1.3.8.8, 1.3.8.9, 2.3.1.16
   (11Z,14Z,17Z)-eicosatrienoyl-CoA + 9 CoA + 6 FAD + 9 H2O + 9 NAD+ -> 10 acetyl-CoA + 6 FADH2 + 9 H+ + 9 NADH  (mitochondria)
   Genes: V3C99_000507 or V3C99_001197 or V3C99_002456 or V3C99_004001 or V3C99_005832 or V3C99_009075 or V3C99_013637 or V3C99_018939

56. MAR03432, EC 4.2.1.17, 1.1.1.35, 1.1.1.211, 1.3.8.7, 1.3.8.8, 1.3.8.9, 2.3.1.16
   13,16,19-docosatrienoyl-CoA + 10 CoA + 7 FAD + 10 H2O + 10 NAD+ -> 11 acetyl-CoA + 7 FADH2 + 10 H+ + 10 NADH  (mitochondria)
   Genes: V3C99_000507 or V3C99_001197 or V3C99_002456 or V3C99_004001 or V3C99_005832 or V3C99_009075 or V3C99_013637 or V3C99_018939

57. MAR03433, EC 4.2.1.17, 1.1.1.35, 1.1.1.211, 1.3.8.7, 1.3.8.8, 1.3.8.9, 2.3.1.16
   10,13,16,19-docosatetraenoyl-CoA + 10 CoA + 6 FAD + 10 H2O + 10 NAD+ -> 11 acetyl-CoA + 6 FADH2 + 10 H+ + 10 NADH  (mitochondria)
   Genes: V3C99_000507 or V3C99_001197 or V3C99_002456 or V3C99_004001 or V3C99_005832 or V3C99_009075 or V3C99_013637 or V3C99_018939

Genes: V3C99_001197, V3C99_013637, V3C99_005832, V3C99_009075, V3C99_018939, V3C99_000507, V3C99_002456, V3C99_004769, V3C99_004001, V3C99_014903, V3C99_014905